ABHD17AP4 (Homo sapiens): relations recorded in Comparative Toxicogenomics Database

ABHD17AP4 is affected by Resveratrol [PMID 23557933].